Avermectin A1a monosaccharide + dTDP-L-oleandrose <=> Avermectin A1a + dTDP
KEGG reaction R06491

Equation:
Avermectin A1a monosaccharide + dTDP-L-oleandrose <=> Avermectin A1a + dTDP

Compounds:
- dTDP (C00363, C10H16N2O11P2)
- dTDP-L-oleandrose (C11921, C17H28N2O14P2)
- Avermectin A1a monosaccharide (C11982, C42H62O11)
- Avermectin A1a (C11984, C49H74O14)

Substrate-product pairs:
- dTDP / dTDP-L-oleandrose (RC00005)
- Avermectin A1a monosaccharide / Avermectin A1a (RC00049)

Pathways:
- Biosynthesis of 12-, 14- and 16-membered macrolides (map00522)
- Metabolic pathways (map01100)
- Biosynthesis of secondary metabolites (map01110)

Modules:
- Avermectin biosynthesis, 2-methylbutanoyl-CoA/isobutyryl-CoA => 6,8a-Seco-6,8a-deoxy-5-oxoavermectin 1a/1b aglycone => avermectin A1a/B1a/A1b/B1b (M00777)

Enzymes:
- (EC 2.4.1.-)

Orthologs:
- dTDP-L-oleandrosyltransferase (aveBI, K14375)

Comment:
- glycosyl transferase,AveB1
